Type: synthetic organic

Targets:
aurora kinase A [AURKA] (inhibitor, inhibition; pIC50 8.3; human; PMID 21903390)
spleen associated tyrosine kinase [SYK] (inhibitor, inhibition; pIC50 8.1; human; PMID 21903390)

Ligand: GSK143